ModelSEED model template for Gram-negative bacteria, version 7. Each reaction is followed by the functional roles that bring it into a model.

S-Adenosyl-L-methionine + 6-Demethylsterigmatocystin <=> S-Adenosyl-homocysteine + H+ + Sterigmatocystin (rxn02232; conditional)
S-Adenosyl-L-methionine + Sterigmatocystin <=> S-Adenosyl-homocysteine + H+ + O-Methylsterigmatocystin (rxn02231; conditional)

These steps belong to the pathway Aflatoxin biosynthesis.